Proposed working model for the role of Rho GTPases in S1P‐induced GEnC activation in the presence of MPO‐ANCA‐positive IgG
Rho GTPases are involved in S1P‐enhanced glomerular endothelial cells activation with anti‐myeloperoxidase antibody positive IgG. Xiao‐Jing Sun, et al. J Cell Mol Med. 2018 Sep;22(9):4550-4554. PMC6111853, Figure 2

Proposed working model for the role of Rho GTPases in S1P‐induced GEnC activation in the presence of MPO‐ANCA‐positive IgG. Under pathophysiological concentration of S1P in active AAV patients, the activation of S1PR2‐5 and their downstream RhoA signalling pathway dominates the S1P‐induced MPO‐ANCA‐positive IgG‐mediated endothelial activation, whereas the activation of S1PR1 and Rac1 signalling pathway exerts opposite effect during this process. The imbalance between different S1PRs and Rho GTPases activation might participate in the development of AAV. S1P, sphingosine‐1‐phosphate; S1PR, sphingosine‐1‐phosphate receptor; ICAM‐1, intercellular cell adhesion molecule‐1; VCAM‐1, vascular cell adhesion molecule‐1; ZO‐1, zonula occluden‐1

Automatic matches of the figure's words to Homo sapiens gene names (unchecked): S1PR3, S1PR2, S1PR5, S1PR4, S1PR1, RAC1, RHOA, ICAM1
